EC 1.2.1.12: glyceraldehyde-3-phosphate dehydrogenase (phosphorylating) (BRENDA) (part 6 of 17)
Reaction: D-glyceraldehyde 3-phosphate + phosphate + NAD+ = 3-phospho-D-glyceroyl phosphate + NADH + H+
Function in Oryctolagus cuniculus: physiological function (apurinic/apyrimidinic (AP) sites are some of the most frequent DNA damages and the key intermediates of base excision repair. Certain proteins can interact with the deoxyribose of the AP site to form a Schiff base, which can be stabilized by NaBH4 treatment. The enzyme interacts with single-stranded AP DNA and AP DNA duplex with both 5' and 3' dangling ends. The protein forming this adduct is an isoform of glyceraldehyde-3-phosphate dehydrogenase called uracil-DNA glycosylase. GAPDH, at least partially, is covalently linked with the AP site by a mechanism other than the Schiff base formation. In spite of the ability to form a Schiff-base intermediate with the deoxyribose of the AP site, GAPDH does not display the AP lyase activity. In addition, along with the borohydride-dependent adducts with AP DNAs containing single-stranded regions, GAPDH was also shown to form the stable borohydride-independent crosslinks with these AP DNAs. GAPDH crosslinks preferentially to AP DNAs cleaves via the beta-elimination mechanism (spontaneously or by AP lyases) as compared to DNAs containing the intact AP site. The level of GAPDHAP DNA adduct formation depends on oxidation of the protein SH-groups. Disulfide bond reduction in GAPDH leads to the loss of its ability to form the adducts with AP DNA) [Kosova 2015]; metabolism (mechanism of NADH-channeling from D-glyceraldehyde-3-phosphate dehydrogenase (GAPDH) to L-lactate dehydrogenase (LDH). Enzyme kinetics studies show that LDH activity with free NADH and GAPDH-NADH complex always take place in parallel. The channeling is observed only in assays that mimic cytosolic conditions where free NADH concentration is negligible and the GAPDH-NADH complex is dominant. Molecular dynamics and protein-protein interaction studies show that LDH and GAPDH can form a leaky channeling complex only at the limiting NADH concentrations. Surface calculations show that positive electric field between the NAD(H) binding sites on LDH and GAPDH tetramers can merge in the LDH-GAPDH complex. NAD(H)-channeling within the LDH-GAPDH complex can be an extension of NAD(H)-channeling within each tetramer. In the case of a transient LDH-(GAPDH-NADH) complex, the relative contribution from the channeled and the diffusive paths depends on the overlap between the off-rates for the LDH-(GAPDH-NADH) complex and the GAPDH-NADH complex. The GAPDH complex can be observed in cell extracts, and with purified proteins in conditions that mimic high protein concentrations in cytosol) [Svedruzic 2020]
Function in Oryctolagus cuniculus: docking and molecular dynamics simulations of the interaction between rabbit muscle GAPDH and rabbit muscle or porcine heart LDH, structure analysis and calculation of the rm(ph)LDH-rmGAPDH complex, overview. Multiscale MD calculations and molecular docking studies showed that rmLDH and rmGAPDH can form a dynamic complex facing each other with their NAD(H) binding sites. The complex breaks apart when the two enzymes are saturated with NAD(H) molecules. The complex breaks apart when the two enzymes are saturated with NAD(H) molecules. When rmLDH and rmGAPDH form a complex, the positive cavities on the surface of each enzyme merge to form a central positive cavity under the protein surface. The cavity connects four NAD(H) binding sites with an average separation of 2.9 nm between the adjacent sites. Thus, NADH channeling within the rmLDH-rmGAPDH complex can be an extension of NADH channeling between the two adjacent monomers in rmLDH and rmGAPDH tetramers. Analysis of interaction between phLDH and byGAPDH by analytical ultracentrifugation, on velocity experiments for detection of interaction between phLDH and byGAPDH. It is a transient protein-protein interactions and NADH channeling in cells [Svedruzic 2020]
Localisation in Oryctolagus cuniculus: cytosol [Svedruzic 2006, Sojar 2005, Kuravsky 2007, Holtgrefe 2008, Svedruzic 2020]; nucleus [Kuravsky 2007]
Source tissue in Oryctolagus cuniculus: muscle (of back and hind legs) [Scopes 1982]; muscle [Lambeir 1991, Canellas 1991, Katayama 1984, Scheek 1982, Ovadi 1979, Ghosh 2001, Scheek 1978, Rivera-Nieves 1999, Harris 1976, Amelunxen 1975a, Hill 1975, Greene 1970, McDonald 1993, Mann 1979, Cowan-Jacob 2003, Arutyunova 2003, Svedruzic 2006, Naletova 2006, Sojar 2005, Kuravsky 2007, Blatnik 2008a, Hajdu 2008, Schmalhausen 2007, Nakajima 2007, Holtgrefe 2008]; muscle [Naletova 2008, Jarczowski 2009]; sperm [Kuravsky 2007]; skeletal muscle [Shalova 2007, Khanova 2007, Van Meter 2008, Markossian 2010, Chernorizov 2010a, Chernorizov 2010b, Kosova 2015, Svedruzic 2020]; commercial preparation [Jarczowski 2009]
Post-translational modification in Oryctolagus cuniculus: posttranslational modification of the enzyme with NADH is stimulated by thiols, possibly through superoxide, and is independent of NO [Rivera-Nieves 1999]
Variants in Oryctolagus cuniculus: C149S (treatment of with (E)-4-ethyl-2-[(E)-hydroxyimino]-5-nitro-3-hexenamide at 0.1 mM leads to low levels of aggregation (5% of wild type)) [Nakajima 2007]; C149S/C281S (mutant shows a complete absence of aggregation in the presence of (E)-4-ethyl-2-[(E)-hydroxyimino]-5-nitro-3-hexenamide) [Nakajima 2007]; C153S (aggregation can be detected at low concentrations of (E)-4-ethyl-2-[(E)-hydroxyimino]-5-nitro-3-hexenamide (0.001 mM) and is enhanced at higher concentrations) [Nakajima 2007]; C244A (aggregation can be detected at low concentrations of (E)-4-ethyl-2-[(E)-hydroxyimino]-5-nitro-3-hexenamide (0.001 mM) and is enhanced at higher concentrations) [Nakajima 2007]; C281S (the levels of aggregation in C281S are reduced to 45% of wild type at 0.1 mM (E)-4-ethyl-2-[(E)-hydroxyimino]-5-nitro-3-hexenamide) [Nakajima 2007]
Subunits in Oryctolagus cuniculus: tetramer [Dagher 1982, Harris 1980, Svedruzic 2006, Naletova 2006]; enzyme exists as an equilibrium mixture of different oligomeric states. Rapid equilibrium between monomer - dimer - tetramer, the tetramer is inactive [Ovadi 1979]; tetramer (sedimentation analysis) [Khanova 2007]; monomer (1 * 36000, SDS-PAGE) [Nakajima 2007]; x * 37000, SDS-PAGE [Van Meter 2008]; non-native forms of GAPDH obtained by cold denaturation, oxidation of the enzyme, or its unfolding in guanidine hydrochloride efficiently bind to soluble amyloid-beta peptide (1-42) yielding a stable complex. Native tetrameric GAPDH does not interact with soluble amyloid-beta peptide (1-42), neither non-native forms of GAPDH interact with aggregated amyloid-beta peptide (1-42) [Naletova 2008]; homotetramer [Markossian 2010, Chernorizov 2010a, Svedruzic 2020]; monomer (1 * 45000, SDS-PAGE, isozyme uracil-DNA glycosylase) [Kosova 2015]
Molecular weight in Oryctolagus cuniculus: 142000 Da [Svedruzic 2006]; 36000 Da (monomer, determined by SDS-PAGE) [Naletova 2006]; 144000 Da (tetramer, calculated) [Naletova 2006]; 40000 Da (SDS-PAGE) [Sojar 2005]; 36000 Da (SDS-PAGE, native enzyme) [Nakajima 2007]; 70000 Da (SDS-PAGE, treatment of GAPDH with (E)-4-ethyl-2-[(E)-hydroxyimino]-5-nitro-3-hexenamide at 0.01 mM for 10 min at 37°C results in formation of three bands (66, 68, and 76 kDa) corresponding roughly to a dimer of 70000 Da) [Nakajima 2007]; 37000 Da (x * 37000, SDS-PAGE) [Van Meter 2008]; 144000 Da (gel filtration) [Chernorizov 2010a]
pH optimum in Oryctolagus cuniculus: 7.4 (activity assay) [Svedruzic 2006]; 8.9 (activity assay) [Naletova 2006]; 8 (assay at) [Kosova 2015]
Temperature optimum in Oryctolagus cuniculus: 25 °C (activity assay) [Naletova 2006]; 37 °C (assay at) [Kosova 2015]
Temperature range in Oryctolagus cuniculus: 45 °C (100% thermoinactivation of GAPDH in the absence and in the presence of GroEL after 80 and 60 min, respectively, at 45°C) [Naletova 2006]
pI in Oryctolagus cuniculus: 8.4 [Svedruzic 2006]
Thermal stability in Oryctolagus cuniculus: 58 °C (pH 7.0, 20 min, 50% inactivation) [Harris 1980]; 61.6 °C (thermal unfolding of GAPDH is characterized by sharp thermal transition with a maximum at 61.6°C, GAPDH stability is diminished in the presence of alpha-crystallin (0.4 mg/ml)) [Khanova 2007]; 66 °C (melting temperature at 66°C) [Hajdu 2008]; 45 °C (GAPDH is inactivated at 45°C, alpha-crystallin accelerates the thermal inactivation of GAPDH at 45°C and reduces thermostability of the enzyme, while GroEL does not affect thermal inactivation and denaturation of GAPDH) [Markossian 2010]
Stability in Oryctolagus cuniculus: freezing in liquid nitrogen results in partial loss of activity [Scheek 1982]; alpha-crystallin accelerates the thermal inactivation of GAPDH, while GroEL does not affect thermal inactivation and denaturation of GAPDH [Markossian 2010]
Storage in Oryctolagus cuniculus: 5°C, stable for several months [Scheek 1982]; 4°C, crystalline suspension in 67% saturated ammonium sulfate containing EDTA, KCN, and dithioerythritol is stable for many months [Amelunxen 1975a]
Oxidation stability in Oryctolagus cuniculus: stable after reactivation and desalting for at least 2 h when incubated in the presence of 20 mM dithiothreitol, but less stable when both, NAD+ and the reductant, are omitted in the pre-incubation assays, under this condition the enzymes seem to be very sensitive towards traces of oxygen in the media, but upon addition of 20 mM dithiothritol after 1 h, the full activity is restored [Holtgrefe 2008]
Crystal structure in Oryctolagus cuniculus: sitting-drop vapour-diffusion method, crystallized in space group P2(1)2(1)2(1) with a tetramer in the asymmetric unit, crystals solved at 2.4 A [Cowan-Jacob 2003]
Cloning in Oryctolagus cuniculus: expressed in Escherichia coli strain W3CG and in HeLa cells [Nakajima 2007]; expression in sf21 cell [Van Meter 2008]
Purification in Oryctolagus cuniculus: large-scale purification [Hill 1975]; GAPDH is subjected to gel filtration on a Sephadex G-100 column [Naletova 2006]; affinity column chromatography and Sephadex G-100 gel filtration [Khanova 2007]; Ni-NTA agarose resin chromatography and Hi-Load 16/60 Superdex gel filtration [Nakajima 2007]; ammonium sulfate precipitation and Q-Sepharose column chromatography [Holtgrefe 2008]
Renaturation in Oryctolagus cuniculus: GroEL-assisted reactivation after denaturation of GAPDH in the presence of guanidine hydrochloride [Naletova 2006]
Application in Oryctolagus cuniculus: medicine (pathogenesis of Porphyromonas gingivalis involves interaction with oral mucosal epithelial cells, mediated by binding glyceraldehyde-3-phosphate dehydrogenase) [Sojar 2005]; medicine (non-native forms of GAPDH may be involved in the formation of amyloid structures during Alzheimer's disease, binding to soluble amyloid-beta peptide) [Naletova 2008]; biotechnology (molecular evolution or metabolic engineering protocols can exploit substrate channeling of D-glyceraldehyde-3-phosphate dehydrogenase (GAPDH) and L-lactate dehydrogenase (LDH) for metabolic flux control by fine-tuning substrate-binding affinity for the key enzymes in the competing reaction paths) [Svedruzic 2020]
Names used in Oryctolagus cuniculus: GAPDH [Cowan-Jacob 2003, Arutyunova 2003, Svedruzic 2006, Naletova 2006, Sojar 2005, Shalova 2007, Khanova 2007, Blatnik 2008a, Hajdu 2008, Schmalhausen 2007, Nakajima 2007, Holtgrefe 2008, Markossian 2010, Chernorizov 2010a, Kosova 2015, Svedruzic 2020]; glyceraldehyde-3-phosphate dehydrogenase [Svedruzic 2006, Naletova 2006, Sojar 2005, Kosova 2015]; rmGAPDH [Svedruzic 2006, Svedruzic 2020]; GAPD (somatic isoenzyme of glyceraldehyde-3-phosphate dehydrogenase) [Kuravsky 2007]; GAPDS (sperm-specific isoenzyme of glyceraldehyde-3-phosphate dehydrogenase) [Kuravsky 2007]; D-glyceraldehyde-3-phosphate dehydrogenase [Blatnik 2008a, Nakajima 2007, Svedruzic 2020]; cytosolic NAD-dependent glyceraldehyde 3-P dehydrogenase [Holtgrefe 2008]

Protein in Geobacillus stearothermophilus: studied in [Lambeir 1991, Corbier 1990, Skarzynski 1987, Katayama 1984, Harris 1980, Biesecker 1977, Harris 1976, Amelunxen 1975b, Roitel 2002, Arutiunova 2006]; wild-type and mutant W84F [Gabellieri 1996]; wild-type enzyme and mutant C149selenocysteine [Boschi-Muller 1998]; gap (P00362) [Roitel 1999, Didierjean 2003]
Natural substrates and products in Geobacillus stearothermophilus: D-glyceraldehyde 3-phosphate + phosphate + NAD+ -> 3-phospho-D-glyceroyl phosphate + NADH + H+ (activity assay) [Arutiunova 2006]
Substrates and products in Geobacillus stearothermophilus: 3-phospho-D-glyceroyl phosphate + NADH <=> D-glyceraldehyde 3-phosphate + phosphate + NAD+ [Lambeir 1991, Corbier 1990, Harris 1980]; D-glyceraldehyde 3-phosphate + phosphate + NAD+ <=> 3-phospho-D-glyceroyl phosphate + NADH [Lambeir 1991, Corbier 1990, Harris 1980]; mutant enzyme L187A/P188S is catalytically active not only with NAD+, as the wild-type enzyme, but also with NADP+ [Corbier 1990]; D-glyceraldehyde 3-phosphate + phosphate + NAD+ -> 3-phospho-D-glyceroyl phosphate + NADH [Skarzynski 1987, Katayama 1984, Gabellieri 1996, Biesecker 1977, Harris 1976, Amelunxen 1975b, Boschi-Muller 1998, Roitel 1999, Roitel 2002]; D-glyceraldehyde 3-phosphate + N6-(2-carboxyethyl)-NAD+ + phosphate -> 3-phospho-D-glyceroyl phosphate + N6-(2-carboxyethyl)-NADH [Katayama 1984]; D-glyceraldehyde 3-phosphate + poly(ethylene glycol)-bound NAD+ + phosphate -> 3-phospho-D-glyceroyl phosphate + poly(ethylene glycol)-bound NADH [Katayama 1984]; D-glyceraldehyde 3-phosphate + arsenate + NAD+ => 3-phospho-D-glyceroyl arsenate + NADH [Amelunxen 1975b]; mutant enzyme C149selenocysteine shows selenoperoxidase activity with tert-butyl hydroperoxide and 3-carboxy 4-nitrobenzenethiol. Wild-type enzyme has no peroxidase activity [Boschi-Muller 1998]
Cofactors in Geobacillus stearothermophilus: NAD+ [Lambeir 1991, Corbier 1990, Skarzynski 1987, Biesecker 1977, Harris 1976, Boschi-Muller 1998, Roitel 2002]; NADH (cofactor) [Lambeir 1991, Corbier 1990, Harris 1980]; N6-(2-carboxyethyl)-NAD+ (can replace NAD+ as cofactor) [Katayama 1984]; NAD+ (poly(ethylene glycol)-bound NAD+ can replace NAD+ as cofactor) [Katayama 1984]; NAD+ (enzyme contains 4 equivalents of firmly bound NAD+) [Harris 1980, Amelunxen 1975b]; NAD+ (effects of NAD+ binding on the luminescence of Trp84 and Trp310. NAD+-induced conformational change is sequential and subtle rearrangement in the structure of unligated subunits might be responsible for the negative cooperative behavior of NAD+ binding) [Gabellieri 1996]; NAD+ (dimers generated from the tetrameric enzyme are inactive but exhibit cooperativity in NAD+ binding) [Roitel 1999]; NADH [Arutiunova 2006]
Inhibitors (-) in Geobacillus stearothermophilus: pentalenolactone (reversible) [Lambeir 1991]; 3-(chloroacetyl)-pyridine adenine dinculeotide [Corbier 1990]; NAD+ (competitive against NADH) [Corbier 1990]; NADH [Amelunxen 1975b]; p-hydroxymercuribenzoate [Amelunxen 1975b]; the produced type I antibody induces a time-dependent decrease in the activity by 80-90% of the active holoenzyme and 25% of the apoenzyme [Arutiunova 2006]
KM in Geobacillus stearothermophilus: 0.012 mM for NADH [Lambeir 1991]; 0.034 mM for 3-phospho-D-glyceroyl phosphate [Lambeir 1991]; 0.039 mM for NAD+ [Lambeir 1991]; 0.05 mM for NAD+ [Lambeir 1991]; 0.09 mM for D-glyceraldehyde 3-phosphate [Lambeir 1991]; 0.0806 mM for NAD+ [Katayama 1984]; 0.145 mM for N6-(2-carboxyethyl)-NAD+ [Katayama 1984]; 0.23 mM for NAD+ (poly(ethylene glycol)-bound NAD+) [Katayama 1984]; 2.46 mM for NAD+ (poly(ethylene glycol)-bound NAD+) [Katayama 1984]; 0.11 mM for NAD+ (mutant enzyme W84F) [Gabellieri 1996]; 0.15 mM for NAD+ (wild-type enzyme) [Gabellieri 1996]; 0.31 mM for D-glyceraldehyde 3-phosphate (mutant enzyme W48F) [Gabellieri 1996]; 0.8 mM for D-glyceraldehyde 3-phosphate (wild-type enzyme) [Gabellieri 1996]; 8.3 mM for phosphate (wild-type enzyme) [Gabellieri 1996]; 9.6 mM for phosphate (mutant enzyme W84F) [Gabellieri 1996]; 0.04 mM for NAD+ (mutant enzyme S48G) [Roitel 1999]; 0.05 mM for NAD+ (wild-type enzyme) [Roitel 1999]; 0.07 mM for NAD+ (mutant enzyme E276G) [Roitel 1999]; 0.33 mM for NAD+ (mutant enzyme S186G) [Roitel 1999]; 0.8 mM for D-glyceraldehyde 3-phosphate (mutant enzyme Y46G) [Roitel 1999]; 0.9 mM for D-glyceraldehyde 3-phosphate (mutant enzyme E276G) [Roitel 1999]; 1 mM for D-glyceraldehyde 3-phosphate (mutant enzyme D186G and mutant enzyme S48G) [Roitel 1999]; 1.1 mM for D-glyceraldehyde 3-phosphate (wild-type enzyme) [Roitel 1999]; 7 mM for phosphate (mutant enzyme E276G and mutant enzyme S48G) [Roitel 1999]; 8 mM for phosphate (mutant enzyme Y46G) [Roitel 1999]; 18 mM for phosphate (mutant enzyme D186G) [Roitel 1999]; 37 mM for phosphate (wild-type enzyme) [Roitel 1999]
kcat in Geobacillus stearothermophilus: 46 s-1 for D-glyceraldehyde 3-phosphate (mutant enzyme W84F) [Gabellieri 1996]; 70 s-1 for D-glyceraldehyde 3-phosphate [Gabellieri 1996]
Specific activity in Geobacillus stearothermophilus: 26.69 µmol/min/mg [Harris 1980]; 150 µmol/min/mg (purified enzyme) [Arutiunova 2006]
Variants in Geobacillus stearothermophilus: L187A/P188S (the mutant is catalytically active not only with NAD+, as the wild-type enzyme, but also with NADP+) [Corbier 1990]; W84F (slightly lower Km-values for NAD+ and glyceraldehyde 3-phosphate, slightly higher Km-value for phosphate. The construction of the mutant permitts the identification of the individual fluorescence and phosphorescence characteristics of the two Trp residues W84 and W310 in the native enzyme) [Gabellieri 1996]; C149selenocysteine (mutant enzyme has selenoperoxidase activity) [Boschi-Muller 1998]; D186G (behavior in NAD+ binding is similar to that of the wild type enzyme) [Roitel 1999]; D186G/E276G (positive cooperativity in binding the coenzyme NAD+) [Roitel 1999]; E276G (behavior in NAD+ binding is similar to that of the wild type enzyme) [Roitel 1999]; Y46G (behavior in NAD+ binding is similar to that of the wild type enzyme) [Roitel 1999]; Y46G/S48G (positive cooperativity in binding the coenzyme NAD+) [Roitel 1999]; D282G enzyme exists as dimer and tetramer, the tetramer is inactive, the dimer is slightly active, 650fold decrease in turnover number for NAD+, 5.8fold increase in Km-value for NAD+ compared to wild-type enzyme [Roitel 2002]; N313T mutant enzyme with a drastic decrease in thermostability, weakening of cooperative interactions between the catalytic and the cofactor domains and an inefficient binding of NAD+, mutant enzyme exists only as tetramer, 65fold decrease in turnover number for NAD+, 50fold increase in Km-value for NAD+ compared to wild-type enzyme [Roitel 2002]; T34Q/T39S/L43Q drastic decrease in thermostability, inefficient NAD+ binding, enzyme exists as dimer and tetramer, the tetramer is inactive, the dimer is slightly active, 650fold decrease in turnover number for NAD+, 4fold increase in Km-value for NAD+ compared to wild-type enzyme [Roitel 2002]; W310F mutant enzyme with a drastic decrease in thermostability, mutant enzyme exists only as tetramer, 2fold increase of Km-value for NAD+, 1.3fold decrease in turnover number compared to wild-type enzyme [Roitel 2002]; Y283V mutant enzyme with a drastic decrease in thermostability, dimeric form is inactive, KM-value and turnover-number of tetramer are nearly identical to that of the wild-type [Roitel 2002]; Y46G/R52G inactive mutant enzyme, only exists as dimer [Roitel 2002]; Y46G/S48G inactive mutant enzyme, only exists as dimer [Roitel 2002]; C149A (mutant enzyme displays no significant dehydrogenase activity) [Didierjean 2003]
Variants in Geobacillus stearothermophilus: C149S (low but significant phosphorylating dehydrogenase activity) [Didierjean 2003]
Subunits in Geobacillus stearothermophilus: tetramer (4 * 36000, SDS-PAGE) [Harris 1980, Amelunxen 1975b]; dimers generated from the tetrameric enzyme are inactive but exhibit cooperativity in NAD+ binding [Roitel 1999]; tetramer [Arutiunova 2006]
Molecular weight in Geobacillus stearothermophilus: 36000 Da (4 * 36000, SDS-PAGE) [Harris 1980, Amelunxen 1975b]; the enzyme possesses precise 222 symmetry. Pairs of active sites are linked through a flexible polypeptide loop which probably mediates the structural changes giving rise to cooperative effects. Three additional salt bridges made by each subunit to others would make a major contribution to thermostability of the tetramer [Biesecker 1977]; 148700 Da (equilibrium sedimentation) [Amelunxen 1975b]
pH optimum in Geobacillus stearothermophilus: 10 [Amelunxen 1975b]; 10 (activity assay) [Arutiunova 2006]
Thermal stability in Geobacillus stearothermophilus: 75 °C (pH 7.0, 20 min, 50% inactivation) [Harris 1980]; three salt bridges made by each subunit to others would make a major contribution to thermostability of the tetramer [Biesecker 1977]; 60-70 °C (retains structural integrity and enzymatic activity up to) [Biesecker 1977]; 90 °C (10 min, about 10% inactivation) [Amelunxen 1975b]
Stability in Geobacillus stearothermophilus: 5.0 M guanidine-HCl, rapid and irreversible inactivation at 30°C [Amelunxen 1975b]; 8.0 M urea, unusually resistant at 30°C, 40°C and 50°C. Rapid inactivation at 55°C and at 60°C [Amelunxen 1975b]
Storage in Geobacillus stearothermophilus: 4°C, in 67% saturated ammonium sulfate solution containing EDTA and dithiothreitol, stable for months [Amelunxen 1975b]
Crystal structure in Geobacillus stearothermophilus: structure at 1.8 A resolution [Skarzynski 1987]; holoenzyme and apoenzyme [Harris 1980]; hanging-drop vapor-diffusion method, enzyme in complex with NAD+ and D-glyceraldehyde 3-phosphate. C149A GAPDH and C149S GAPDH ternary complexes are obtained by soaking the crystals of the corresponding binary complexes (enzyme -NAD+) in a solution containing D-glyceraldehyde 3-phosphate [Didierjean 2003]
Cloning in Geobacillus stearothermophilus: expression of wild-type and mutant enzyme W84F in Escherichia coli [Gabellieri 1996]; cloned into the pBluescript vector for expression in Escherichia coli GM-109 cells [Arutiunova 2006]
Purification in Geobacillus stearothermophilus: mutant enzyme C149selenocysteine [Boschi-Muller 1998]; using gel filtration on a AcA-34 column, and a Q-Sepharose and phenyl-Sepharose column [Arutiunova 2006]
Names used in Geobacillus stearothermophilus: GAPDH [Arutiunova 2006]; glyceraldehyde-3-phosphate dehydrogenase [Arutiunova 2006]
KM (mM) in Geobacillus stearothermophilus: 0.05 NAD+ pH 8.0, 25°C, tetrameric enzyme form, wild-type [Roitel 2002]; 0.06 NAD+ pH 8.0, 25°C, tetrameric enzyme form, mutant Y283V [Roitel 2002]; 0.1 NAD+ pH 8.0, 25°C, tetrameric enzyme form, mutant W310F [Roitel 2002]; 0.2 NAD+ pH 8.0, 25°C, tetrameric enzyme form, mutant D282G [Roitel 2002]; 0.29 NAD+ pH 8.0, 25°C, tetrameric enzyme form, mutant T34Q/T39S/L43Q [Roitel 2002]; 2.5 NAD+ pH 8.0, 25°C, tetrameric enzyme form, mutant N313T [Roitel 2002]
Temperature Stability [°C] in Geobacillus stearothermophilus: 62 maximum of thermal transition peak of tetrameric form of mutant apoenzyme N313T [Roitel 2002]; 64.8 maximum of thermal transition peak of dimeric mutant apoenzyme T34Q/T39S/L43Q [Roitel 2002]; 64.8 maximum of thermal transition peak of tetrameric mutant apoenzyme T34Q/T39S/L43Q [Roitel 2002]; 65.4 maximum of thermal transition peak of dimeric mutant apoenzyme Y46G/S48G [Roitel 2002]; 65.5 maximum of thermal transition peak of dimeric mutant apoenzyme Y46G/R52G [Roitel 2002]; 68.4 maximum of thermal transition peak of tetrameric mutant apoenzyme Y283V [Roitel 2002]; 70.3 maximum of thermal transition peak of tetrameric mutant apoenzyme D283G [Roitel 2002]; 70.7 maximum of thermal transition peak of tetrameric mutant apoenzyme W310F [Roitel 2002]; 71 maximum of thermal transition peak of dimeric mutant apoenzyme D282G [Roitel 2002]; 73.5 maximum of thermal transition peak of dimeric mutant apoenzyme Y283V [Roitel 2002]; 78.5 maximum of thermal transition peak of tetrameric form of wild-type apoenzyme [Roitel 2002]
kcat (1/s) in Geobacillus stearothermophilus: 0.1 NAD+ pH 8.0, 25°C, tetrameric enzyme form, mutant D282G [Roitel 2002]; 0.1 NAD+ pH 8.0, 25°C, tetrameric enzyme form, mutant T34Q/T39S/L43Q [Roitel 2002]; 1 NAD+ pH 8.0, 25°C, tetrameric enzyme form, mutant N313T [Roitel 2002]; 51 NAD+ pH 8.0, 25°C, tetrameric enzyme form, mutant W310F [Roitel 2002]; 65 NAD+ pH 8.0, 25°C, tetrameric enzyme form, wild-type [Roitel 2002]; 73 NAD+ pH 8.0, 25°C, tetrameric enzyme form, mutant Y283V [Roitel 2002]

References:
[Scopes 1982] Scopes, R.K.; Stoter, A. Purification of all glycolytic enzymes from one muscle extract (1982), Methods Enzymol., 90, 479-490.
[Lambeir 1991] Lambeir, A.M.; Loiseau, A.M.; Kuntz, D.A.; Vellieux, F.M.; Michels, P.A.M.; Opperdoes, F.R. The cytosolic and glycosomal glyceraldehyde-3-phosphate dehydrogenase from Trypanosoma brucei. Kinetic properties and comparison with homologous enzymes (1991), Eur. J. Biochem., 198, 429-435.
[Canellas 1991] Canellas, P.F.; Cleland, W.W. Carbon-13 and deuterium isotope effects on the reaction catalyzed by glyceraldehyde-3-phosphate dehydrogenase (1991), Biochemistry, 30, 8871-8876.
[Corbier 1990] Corbier, C.; Clermont, S.; Billard, P.; Skarzynski, T.; Branlant, C.; Wonacott, A.; Branlant, G. Probing the coenzyme specificity of glyceraldehyde-3-phosphate dehydrogenases by site-directed mutagenesis (1990), Biochemistry, 29, 7101-7106.
[Skarzynski 1987] Skarzynski, T.; Moody, P.C.E.; Wonacott, A.J. Structure of holo-glyceraldehyde-3-phosphate dehydrogenase from Bacillus stearothermophilus at 1.8 A resolution (1987), J. Mol. Biol., 193, 171-187.
[Katayama 1984] Katayama, N.; Hayakawa, K.; Urabe, I.; Okada, H. Kinetic properties of N6-(2-carboxyethyl)-NAD(H) and poly(ethylene glycol)-bound NAD(H) for alcohol, lactate, malate and glyceraldehyde-3-phosphate dehydrogenase from different organisms (1984), Enzyme Microb. Technol., 6, 538-542.
[Scheek 1982] Scheek, R.M.; Slater, E.C. Glyceraldehyde-3-phosphate dehydrogenase from rabbit muscle (1982), Methods Enzymol., 89, 305-309.
[Dagher 1982] Dagher, S.M.; Deal, W.C. Glyceraldehyde-3-phosphate dehydrogenase from pig liver (1982), Methods Enzymol., 89, 310-316.
[Harris 1980] Harris, J.I.; Hocking, J.D.; Runswick, M.J.; Suzuki, K.; Walker, J.E. D-glyceraldehyde-3-phosphate dehydrogenase. The purification and characterisation of the enzyme from the thermophiles Bacillus stearothermophilus and Thermus aquaticus (1980), Eur. J. Biochem., 108, 535-547.
[Gabellieri 1996] Gabellieri, E.; Rahuel-Clermont, S.; Branlant, G.; Strambini, G.B. Effects of NAD+ binding on the luminescence of tryptophans 84 and 310 of glyceraldehyde-3-phosphate dehydrogenase from Bacillus stearothermophilus (1996), Biochemistry, 35, 12549-12559.
[Ovadi 1979] Ovadi, J.; Batke, J.; Bartha, F.; Keleti, T. Effect of association-dissociation on the catalytic properties of glyceraldehyde 3-phosphate dehydrogenase (1979), Arch. Biochem. Biophys., 193, 28-33.
[Ghosh 2001] Ghosh, S.; Mukherjee, K.; Ray, M.; Ray, S. Identification of a critical lysine residue at the active site in glyceraldehyde-3-phosphate dehydrogenase of Ehrlich ascites carcinoma cell. Comparison with the rabbit muscle enzyme (2001), Eur. J. Biochem., 268, 6037-6044.
[Scheek 1978] Scheek, R.M.; Slater, E.C. Preparation and properties of rabbit-muscle glyceraldehyde-phosphate dehydrogenase with equal binding parameters for the third and fourth NAD+ molecules (1978), Biochim. Biophys. Acta, 526, 13-24.
[Biesecker 1977] Biesecker, G.; Harris, J.I.; Thierry, J.C.; Walker, J.E.; Wonacott, A.J. Sequence and structure of D-glyceraldehyde 3-phosphate dehydrogenase from Bacillus stearothermophilus (1977), Nature, 266, 328-333.
[Rivera-Nieves 1999] Rivera-Nieves, J.; Thompson, W.C.; Levine, R.L.; Moss, J. Thiols mediate superoxide-dependent NADH modification of glyceraldehyde-3-phosphate dehydrogenase (1999), J. Biol. Chem., 274, 19525-19531.
[Harris 1976] Harris, J.I.; Waters, M. Glyceraldehyde-3-phosphate dehydrogenase (1976), The Enzymes, 3rd Ed. (Boyer, P. D. , ed. ), 13, 1-49.
[Amelunxen 1975a] Amelunxen, R.E.; Carr, D.O. Glyceraldehyde-3-phosphate dehydrogenase from rabbit muscle-1 (1975), Methods Enzymol., 41, 264-267.
[Amelunxen 1975b] Amelunxen, R.E. Glyceraldehyde-3-phosphate dehydrogenase from Bacillus stearothermophilus (1975), Methods Enzymol., 41, 268-273.
[Hill 1975] Hill, E.J.; Meriwether, B.P.; Harting Park, J. Purification of rabbit muscle glyceraldehyde 3-phosphate dehydrogenase by gel filtration chromatography (1975), Anal. Biochem., 63, 175-182.
[Greene 1970] Greene, F.C.; Feeney, R.E. Properties of muscle glyceraldehyde-3-phosphate dehydrogenase from the cold-adapted antarctic fish Dissostichus mawsoni (1970), Biochim. Biophys. Acta, 220, 430-442.
[McDonald 1993] McDonald, L.J.; Moss, J. Stimulation by nitric oxide of an NAD linkage to glyceraldehyde-3-phosphate dehydrogenase (1993), Proc. Natl. Acad. Sci. USA, 90, 6238-6241.
[Boschi-Muller 1998] Boschi-Muller, S.; Muller, S.; Van Dorsselaer, A.; Bock, A.; Branlant, G. Substituting selenocysteine for active site cysteine 149 of phosphorylating glyceraldehyde 3-phosphate dehydrogenase reveals a peroxidase activity (1998), FEBS Lett., 439, 241-245.
[Roitel 1999] Roitel, O.; Sergienko, E.; Branlant, G. Dimers generated from tetrameric phosphorylating glyceraldehyde-3-phosphate dehydrogenase from Bacillus stearothermophilus are inactive but exhibit cooperativity in NAD binding (1999), Biochemistry, 38, 16084-16091.
[Mann 1979] Mann, K.H.; Mecke, D. Inhibition of spinach glyceraldehyde-3-phosphate dehydrogenase by pentalenolactone (1979), Nature, 282, 535-536.
[Cowan-Jacob 2003] Cowan-Jacob, S.W.; Kaufmann, M.; Anselmo, A.N.; Stark, W.; Grutter, M.G. Structure of rabbit-muscle glyceraldehyde-3-phosphate dehydrogenase (2003), Acta Crystallogr. Sect. D, 59, 2218-2227.
[Arutyunova 2003] Arutyunova, E.I.; Danshina, P.V.; Domnina, L.V.; Pleten, A.P.; Muronetz, V.I. Oxidation of glyceraldehyde-3-phosphate dehydrogenase enhances its binding to nucleic acids (2003), Biochem. Biophys. Res. Commun., 307, 547-552.
[Roitel 2002] Roitel, O.; Ivinova, O.; Muronetz, V.; Nagradova, N.; Branlant, G. Thermal unfolding used as a probe to characterize the intra- and intersubunit stabilizing interactions in phosphorylating D-glyceraldehyde-3-phosphate dehydrogenase from Bacillus stearothermophilus (2002), Biochemistry, 41, 7556-7564.
[Didierjean 2003] Didierjean, C.; Corbier, C.; Fatih, M.; Favier, F.; Boschi-Muller, S.; Branlant, G.; Aubry, A. Crystal structure of two ternary complexes of phosphorylating glyceraldehyde-3-phosphate dehydrogenase from Bacillus stearothermophilus with NAD and D-glyceraldehyde 3-phosphate (2003), J. Biol. Chem., 278, 12968-12976.
[Svedruzic 2006] Svedruzic, Z.M.; Spivey, H.O. Interaction between mammalian glyceraldehyde-3-phosphate dehydrogenase and L-lactate dehydrogenase from heart and muscle (2006), Proteins, 63, 501-511.
[Arutiunova 2006] Arutiunova, E.I.; Pleten, A.P.; Nagradova, N.K.; Muronetz, V.I. Antibodies to inactive conformations of glyceraldehyde-3-phosphate dehydrogenase inactivate the apo- and holoforms of the enzyme (2006), Biochemistry (Moscow), 71, 685-691.
[Naletova 2006] Naletova, I.N.; Muronetz, V.I.; Schmalhausen, E.V. Unfolded, oxidized, and thermoinactivated forms of glyceraldehyde-3-phosphate dehydrogenase interact with the chaperonin GroEL in different ways (2006), Biochim. Biophys. Acta, 1764, 831-838.
[Sojar 2005] Sojar, H.T.; Genco, R.J. Identification of glyceraldehyde-3-phosphate dehydrogenase of epithelial cells as a second molecule that binds to Porphyromonas gingivalis fimbriae (2005), FEMS Immunol. Med. Microbiol., 45, 25-30.
[Kuravsky 2007] Kuravsky, M.L.; Muronetz, V.I. Somatic and sperm-specific isoenzymes of glyceraldehyde-3-phosphate dehydrogenase: comparative analysis of primary structures and functional features (2007), Biochemistry, 72, 744-749.
[Shalova 2007] Shalova, I.N.; Cechalova, K.; Rehakova, Z.; Dimitrova, P.; Ognibene, E.; Caprioli, A.; Schmalhausen, E.V.; Muronetz, V.I.; Saso, L. Decrease of dehydrogenase activity of cerebral glyceraldehyde-3-phosphate dehydrogenase in different animal models of Alzheimers disease (2007), Biochim. Biophys. Acta, 1770, 826-832.
[Khanova 2007] Khanova, H.A.; Markossian, K.A.; Kleimenov, S.Y.; Levitsky, D.I.; Chebotareva, N.A.; Golub, N.V.; Asryants, R.A.; Muronetz, V.I.; Saso, L.; Yudin, I.K.; Muranov, K.O.; Ostrovsky, M.A.; Kurganov, B.I. Effect of alpha-crystallin on thermal denaturation and aggregation of rabbit muscle glyceraldehyde-3-phosphate dehydrogenase (2007), Biophys. Chem., 125, 521-531.
[Blatnik 2008a] Blatnik, M.; Frizzell, N.; Thorpe, S.R.; Baynes, J.W. Inactivation of glyceraldehyde-3-phosphate dehydrogenase by fumarate in diabetes: formation of S-(2-succinyl)cysteine, a novel chemical modification of protein and possible biomarker of mitochondrial stress (2008), Diabetes, 57, 41-49.
[Hajdu 2008] Hajdu, I.; Bothe, C.; Szilagyi, A.; Kardos, J.; Gal, P.; Zavodszky, P. Adjustment of conformational flexibility of glyceraldehyde-3-phosphate dehydrogenase as a means of thermal adaptation and allosteric regulation (2008), Eur. Biophys. J., 37, 1139-1144.
[Schmalhausen 2007] Schmalhausen, E.V.; Zhlobek, E.B.; Shalova, I.N.; Firuzi, O.; Saso, L.; Muronetz, V.I. Antioxidant and prooxidant effects of quercetin on glyceraldehyde-3-phosphate dehydrogenase (2007), Food Chem. Toxicol., 45, 1988-1993.
[Nakajima 2007] Nakajima, H.; Amano, W.; Fujita, A.; Fukuhara, A.; Azuma, Y.T.; Hata, F.; Inui, T.; Takeuchi, T. The active site cysteine of the proapoptotic protein glyceraldehyde-3-phosphate dehydrogenase is essential in oxidative stress-induced aggregation and cell death (2007), J. Biol. Chem., 282, 26562-26574.
[Holtgrefe 2008] Holtgrefe, S.; Gohlke, J.; Starmann, J.; Druce, S.; Klocke, S.; Altmann, B.; Wojtera, J.; Lindermayr, C.; Scheibe, R. Regulation of plant cytosolic glyceraldehyde 3-phosphate dehydrogenase isoforms by thiol modifications (2008), Physiol. Plant., 133, 211-228.
[Van Meter 2008] Van Meter, K.E.; Stuart, M.K. A monoclonal antibody that inhibits translation in Sf21 cell lysates is specific for glyceraldehyde-3-phosphate dehydrogenase (2008), Arch. Insect Biochem. Physiol., 69, 107-117.
[Naletova 2008] Naletova, I.; Schmalhausen, E.; Kharitonov, A.; Katrukha, A.; Saso, L.; Caprioli, A.; Muronetz, V. Non-native glyceraldehyde-3-phosphate dehydrogenase can be an intrinsic component of amyloid structures (2008), Biochim. Biophys. Acta, 1784, 2052-2058.
[Jarczowski 2009] Jarczowski, F.; Jahreis, G.; Erdmann, F.; Schierhorn, A.; Fischer, G.; Edlich, F. FKBP36 is an inherent multifunctional glyceraldehyde-3-phosphate dehydrogenase inhibitor (2009), J. Biol. Chem., 284, 766-773.
[Markossian 2010] Markossian, K.A.; Golub, N.V.; Chebotareva, N.A.; Asryants, R.A.; Naletova, I.N.; Muronetz, V.I.; Muranov, K.O.; Kurganov, B.I. Comparative analysis of the effects of alpha-crystallin and GroEL on the kinetics of thermal aggregation of rabbit muscle glyceraldehyde-3-phosphate dehydrogenase (2010), Protein J., 29, 11-25.
[Chernorizov 2010a] Chernorizov, K.A.; Elkina, J.L.; Semenyuk, P.I.; Svedas, V.K.; Muronetz, V.I. Novel inhibitors of glyceraldehyde-3-phosphate dehydrogenase: covalent modification of NAD-binding site by aromatic thiols (2010), Biochemistry, 75, 1444-1449.
[Chernorizov 2010b] Chernorizov, K.A.; Elkina, J.L.; Semenyuk, P.I.; Svedas, V.K.; Muronetz, V.I. Novel inhibitors of glyceraldehyde-3-phosphate dehydrogenase: covalent modification of NAD-binding site by aromatic thiols (2010), Biochemistry (Moscow), 75, 1444-1449.
[Kosova 2015] Kosova, A.A.; Khodyreva, S.N.; Lavrik, O.I. Glyceraldehyde-3-phosphate dehydrogenase (GAPDH) interacts with apurinic/apyrimidinic sites in DNA (2015), Mutat. Res., 779, 46-57 .
[Svedruzic 2020] Svedruzic, Z.M.; Odorcic, I.; Chang, C.H.; Svedruzic, D. Substrate channeling via a transient protein-protein complex The case of D-glyceraldehyde-3-phosphate dehydrogenase and L-lactate dehydrogenase (2020), Sci. Rep., 10, 10404 .